Relations between molecules in a Homo sapiens pathway from PathBank.
Pathway Commons derived these pairs by rule from the database's reactions. Any PMIDs belong to those reactions, and may not test the pair.

- Each of ABCC8, ABCC9, KCNA5, KCND3, KCNE1, KCNE2, KCNH2, KCNIP2, KCNJ11, KCNJ2, KCNJ3, KCNJ4, KCNJ5, KCNJ8, KCNK1, KCNQ1 catalyses a step that precedes the step catalysed by ATP1A1, ATP1A2, ATP1A3, ATP1A4, ATP1B1, ATP1B2, ATP1B3, FXYD2 [PMID 2430951, 2477373, 2559024, 2838329, 8798450, 8918259 and 64 more]; HCN4.
- Each of ALG10B, SNTA1, SNTB1, SNTB2 catalyses a step that precedes the step catalysed by ATP1A1, ATP1A2, ATP1A3, ATP1A4, ATP1B1, ATP1B2, ATP1B3, FXYD2, HCN4.
- Each of ATP1A1, ATP1A2, ATP1A3, ATP1A4, ATP1B1, ATP1B2, ATP1B3, FXYD2 catalyses a step that precedes the step catalysed by ABCC8, ABCC9, KCNA5, KCND3, KCNE1, KCNE2, KCNH2, KCNIP2, KCNJ11, KCNJ2, KCNJ3, KCNJ4, KCNJ5, KCNJ8, KCNK1, KCNQ1 [PMID 2430951, 2477373, 2559024, 2838329, 8798450, 8918259 and 64 more]; ALG10B, SNTA1, SNTB1, SNTB2; DLG1, SCN5A, SCNN1A, SCNN1B, SCNN1D, SCNN1G [PMID 1309946, 1325650, 2430951, 2477373, 2559024, 2838329 and 51 more]; SLC8A1 [PMID 1374913, 2430951, 2477373, 2559024, 2838329, 8021246 and 12 more].
- Each of CACNA1C, CACNA2D2, CACNB1, TRPV5 catalyses a step that precedes the step catalysed by RYR2; SLC8A1 [PMID 1309948, 1374913, 2457808, 2844759, 5961668, 6218823 and 54 more].
- Each of CACNA1G, CACNA1H catalyses a step that precedes the step catalysed by RYR2, SLC8A1.
- Each of DLG1, SCN5A, SCNN1A, SCNN1B, SCNN1D, SCNN1G catalyses a step that precedes the step catalysed by ATP1A1, ATP1A2, ATP1A3, ATP1A4, ATP1B1, ATP1B2, ATP1B3, FXYD2 [PMID 1309946, 1325650, 2430951, 2477373, 2559024, 2838329 and 51 more]; HCN4.
- HCN4 catalyses a step that precedes the step catalysed by ABCC8, ALG10B, DLG1, KCNA5, KCND3, KCNE1, KCNE2, KCNH2, KCNIP2, KCNJ2, KCNJ3, KCNJ4, KCNJ5, KCNJ8, KCNK1, KCNQ1, SCN5A, SCNN1A, SCNN1B, SCNN1D, SCNN1G, SLC8A1, SNTA1, SNTB1, SNTB2; ABCC9, KCNJ11 [PMID 9023774, 9230439, 9452476, 9831708, 10025409, 10219239 and 55 more].
- SLC8A1 catalyses a step that precedes the step catalysed by ATP1A1, ATP1A2, ATP1A3, ATP1A4, ATP1B1, ATP1B2, ATP1B3, FXYD2 [PMID 1374913, 2430951, 2477373, 2559024, 2838329, 8021246 and 12 more]; CACNA1C, CACNA2D2, CACNB1, TRPV5 [PMID 1309948, 1374913, 2457808, 2844759, 5961668, 6218823 and 54 more]; CACNA1G, CACNA1H, HCN4.
- Each of ABCC8, ABCC9, KCNA5, KCND3, KCNE1, KCNE2, KCNH2, KCNIP2, KCNJ11, KCNJ2, KCNJ3, KCNJ4, KCNJ5, KCNJ8, KCNK1, KCNQ1 controls transport of the chemical potassium(1+) [PMID 9023774, 9230439, 9452476, 9831708, 10025409, 10219239 and 51 more].
- Each of ALG10B, DLG1 controls transport of the chemical potassium(1+).
- Each of ATP1A1, ATP1A2, ATP1A3, ATP1A4, ATP1B1, ATP1B2, ATP1B3 controls transport of the chemical sodium(1+) [PMID 2430951, 2477373, 2559024, 2838329, 8798450, 8918259 and 7 more]; potassium(1+) [PMID 2430951, 2477373, 2559024, 2838329, 8798450, 8833915 and 10 more].
- Each of CACNA1C, CACNA2D2 controls transport of the chemical calcium(2+) [PMID 1309948, 2457808, 2844759, 5961668, 6218823, 7641683 and 63 more].
- Each of CACNA1G, CACNA1H controls transport of the chemical calcium(2+).
- Each of CACNB1, TRPV5 controls transport of the chemical calcium(2+) [PMID 1309948, 2457808, 2844759, 5961668, 6218823, 8107964 and 49 more].
- FXYD2 controls transport of the chemical potassium(1+), sodium(1+) [PMID 2430951, 2477373, 2559024, 2838329, 8798450, 8918259 and 7 more].
- HCN4 controls transport of the chemical sodium(1+); potassium(1+) [PMID 9023774, 9230439, 9452476, 9831708, 10025409, 10219239 and 51 more].
- RYR2 controls transport of the chemical calcium(2+) [PMID 2298749, 2321095, 2536303, 7588753, 8809036, 9395096 and 10 more].
- Each of SCN5A, SCNN1A, SCNN1B, SCNN1D, SCNN1G controls transport of the chemical sodium(1+) [PMID 1309946, 1325650, 7720699, 8626462, 8987816, 9037075 and 38 more].
- SLC8A1 controls transport of the chemical calcium(2+), sodium(1+) [PMID 1374913, 8021246, 12406570, 20298697, 26421717].
- Each of SNTA1, SNTB1, SNTB2 controls transport of the chemical sodium(1+).
- Found in complexes with one another: ATP1A1, ATP1A2, ATP1A3, ATP1A4, ATP1B1, ATP1B2, ATP1B3, FXYD2 [PMID 14681455, 18075585, 19542013, 21228272, 25772291, 35803952 and 1 more].
- Found in complexes with one another: ABCC8, ABCC9, KCNJ11, KCNJ8 [PMID 9182806, 9382894, 9488482, 9831708, 10194514, 14681455 and 6 more].
- Found in complexes with one another: SCN5A, SNTA1, SNTB1, SNTB2 [PMID 14681455, 19899002, 29068540].
- Found in complexes with one another: ALG10B, KCNE2, KCNH2 [PMID 10219239, 14681455].
- Found in complexes with one another: CACNA1C, CACNA2D2, CACNB1.
- Found in complexes with one another: CACNA1G, CACNA1H.
- Found in complexes with one another: DLG1, KCNA5.
- Found in complexes with one another: KCND3, KCNIP2.
- Found in complexes with one another: KCNE1, KCNQ1 [PMID 12623297, 14681455, 20974964, 25037568].
- Found in complexes with one another: KCNJ2, KCNJ4.
- Found in complexes with one another: KCNJ3, KCNJ5 [PMID 9478984, 9765280, 14681455].
- Found in complexes with one another: TPM1, TPM2.

Genes (45): ABCC8, ABCC9, ALG10B, ATP1A1, ATP1A2, ATP1A3, ATP1A4, ATP1B1, ATP1B2, ATP1B3, CACNA1C, CACNA1G, CACNA1H, CACNA2D2, CACNB1, DLG1, FXYD2, HCN4, KCNA5, KCND3, KCNE1, KCNE2, KCNH2, KCNIP2, KCNJ11, KCNJ2, KCNJ3, KCNJ4, KCNJ5, KCNJ8, KCNK1, KCNQ1, RYR2, SCN5A, SCNN1A, SCNN1B, SCNN1D, SCNN1G, SLC8A1, SNTA1, SNTB1, SNTB2, TPM1, TPM2, TRPV5
Small molecules (3): calcium(2+); potassium(1+); sodium(1+)

Pathway: Sotalol Action Pathway